Pathway figure: Typical signal transduction from the ErbB4:ErbB1 and ErbB4:ErbB4 complex
Paper: ErbB1-4-dependent EGF/neuregulin signals and their cross talk in the central nervous system: pathological implications in schizophrenia and Parkinson's disease. Yuriko Iwakura, et al. Front Cell Neurosci. 2013;7:4. PMC3570895, F3
Possible Mus musculus genes, matched automatically to the figure's text: Erbb4, ras, Mtor

Caption: Typical signal transduction from the ErbB4:ErbB1 and ErbB4:ErbB4 complex. Once ErbB1 is phosphorylated by the partner ErbB, the following signal cascades are activated; (1) In the PLCγ-PKC pathway, phosphorylated ErbB1 recruits and associates with PLCγ. As a result, PLCγ itself is phosphorylated to activate DAG/IP3 signaling (Chen et al., ). (2) In the Ras-MAPK pathway, phosphorylated ErbB1 associates with Shc and interacts with Grb2/Sos1. Activated Sos1 triggers GDP/GTP exchange in Ras and activates Ras, driving the sequential kinase reactions of Raf(MAPKKK), MEK(MAPKK), and Erk(MAPK). (3) In the PI3K-Akt pathway, the activated ErbB dimer interacts with Grb2/Gab1 and forms complexes with activated PI3Kinase, leading to the conversion of PIP2 to PIP3 and Akt activation. (4) In the JAK-STAT pathway, ErbB kinase phosphorylates and induces JAK to bind to ErbB1. Activated JAK phosphorylates STAT and allows STAT to homodimerize and translocate into the nucleus. Once ErbB4 is phosphorylated by ErbB4, the signaling cascades linked to differentiation become activated, notably the PI3K-Akt pathway and the Ras-MAPK pathway with longer durations.
